(Gal)3 (GalNAc)1 (GlcNAc)2
KEGG glycan G00798

## Properties
  Mass: 1114
  Composition: (Gal)3 (GalNAc)1 (GlcNAc)2

## References
  Klein A et al. Primary structure of neutral oligosaccharides derived from respiratory-mucus glycoproteins of a patient suffering from bronchiectasis, determined by combination of 500-MHz 1H-NMR spectroscopy and quantitative sugar analysis. 1. Structure of 16 oligosaccharides having the Gal beta(1----3)GalNAc-ol core (type 1) or the Gal beta(1----3)[GlcNAc beta(1----6)]GalNac-ol core (type 2). Eur J Biochem 171:631-42 (1988) PMID:3345749
